quintozene
Homo sapiens, Comparative Toxicogenomics Database, MeSH C005805

Quintozene results in increased activity of protein:
- PPARG (PMID 20143881)

Interactions in context:
- quintozene binds to and results in increased activity of NR1I2 protein (PMID 21115097)
